Organism: Pseudomonas aeruginosa PAO1
Location: Outer Membrane Vesicle
General function: protein transport, lipoprotein localization to outer membrane

Protein: probable lipoprotein localization protein LolB (PA4668); also called lolB